Pathway: dimethylallyl diphosphate biosynthesis
Organism: Cronobacter sakazakii (strain ATCC BAA-894) (Enterobacter sakazakii)

Class: Isoprenoid biosynthesis

Sub-pathway: dimethylallyl diphosphate from (2E)-4-hydroxy-3-methylbutenyl diphosphate
Step 1 of 1: 4-hydroxy-3-methylbut-2-enyl diphosphate reductase, gene ispH (ESA_03309), UniProt A7MIM0, EC 1.17.7.4
  isopentenyl diphosphate + 2 oxidized [2Fe-2S]-[ferredoxin] + H2O = (2E)-4-hydroxy-3-methylbut-2-enyl diphosphate + 2 reduced [2Fe-2S]-[ferredoxin] + 2 H(+) [RHEA:24488]
  dimethylallyl diphosphate + 2 oxidized [2Fe-2S]-[ferredoxin] + H2O = (2E)-4-hydroxy-3-methylbut-2-enyl diphosphate + 2 reduced [2Fe-2S]-[ferredoxin] + 2 H(+) [RHEA:24825]
  Cofactors: [4Fe-4S] cluster
  Function: Catalyzes the conversion of 1-hydroxy-2-methyl-2-(E)-butenyl 4-diphosphate (HMBPP) into a mixture of isopentenyl diphosphate (IPP) and dimethylallyl diphosphate (DMAPP). Acts in the terminal step of the DOXP/MEP pathway for isoprenoid precursor biosynthesis.
  Evidence for the pathway: by sequence model
